MNXR193522: reaction in the MetaNetX namespace

Reaction: beta-D-Gal-(1->4)-alpha-D-GlcNAc-(1->4)-beta-D-Gal-(1->3)-alpha-D-GlcNAc-PP-undecaprenol (MNXM1132568) + an NDP-D-ribose (MNXM1134087) = beta-D-Ribf-(1->4)-beta-D-Gal-(1->4)-alpha-D-GlcNAc-(1->4)-beta-D-Gal-(1->3)-alpha-D-GlcNAc-PP-Und (MNXM1132569) + H(+) (MNXM1) + a nucleoside diphosphate (MNXM735701)
Mass and charge balanced.
Compounds:
- beta-D-Gal-(1->4)-alpha-D-GlcNAc-(1->4)-beta-D-Gal-(1->3)-alpha-D-GlcNAc-PP-undecaprenol (MNXM1132568; metacycM:CPD-23834), C83H136N2O27P2, charge -2, SMILES CC(=O)N[C@H]1[C@@H](O[C@@H]2[C@H](O)[C@@H](O)[C@H](O[C@H]3[C@H](O)[C@@H](CO)O[C@H](OP(=O)([O-])OP(=O)([O-])OC/C=C(/C)CC/C=C(/C)CC/C=C(/C)CC/C=C(/C)CC/C=C(/C)CC/C=C(/C)CC/C=C(/C)CC/C=C(/C)CC/C=C(\C)CC/C=C(\C)CCC=C(C)C)[C@@H]3NC(C)=O)O[C@@H]2CO)O[C@H](CO)[C@@H](O[C@@H]2O[C@H](CO)[C@H](O)[C@H](O)[C@H]2O)[C@@H]1O
- an NDP-D-ribose (MNXM1134087; metacycM:CPD-23804), C10H16O13P2*2, charge -2, SMILES [*][C@@H]1[C@H](O)[C@@H](COP(=O)([O-])OP(=O)([O-])OC2O[C@H](CO)[C@@H](O)[C@H]2O)O[C@H]1[*]
- beta-D-Ribf-(1->4)-beta-D-Gal-(1->4)-alpha-D-GlcNAc-(1->4)-beta-D-Gal-(1->3)-alpha-D-GlcNAc-PP-Und (MNXM1132569; metacycM:CPD-23835), C88H144N2O31P2, charge -2, SMILES CC(=O)N[C@H]1[C@@H](O[C@@H]2[C@H](O)[C@@H](O)[C@H](O[C@H]3[C@H](O)[C@@H](CO)O[C@H](OP(=O)([O-])OP(=O)([O-])OC/C=C(/C)CC/C=C(/C)CC/C=C(/C)CC/C=C(/C)CC/C=C(/C)CC/C=C(/C)CC/C=C(/C)CC/C=C(/C)CC/C=C(\C)CC/C=C(\C)CCC=C(C)C)[C@@H]3NC(C)=O)O[C@@H]2CO)O[C@H](CO)[C@@H](O[C@@H]2O[C@H](CO)[C@H](O[C@@H]3O[C@H](CO)[C@@H](O)[C@H]3O)[C@H](O)[C@H]2O)[C@@H]1O
- H(+) (MNXM1; mnx:PROTON), H, charge 1, SMILES [H+]
- a nucleoside diphosphate (MNXM735701; metacycM:Nucleoside-Diphosphates), C5H7O9P2*2, charge -3, SMILES [*][C@@H]1[C@H](O)[C@@H](COP(=O)([O-])OP(=O)([O-])[O-])O[C@H]1[*]
EC numbers: 2.4.1

The same reaction in each source database:
- MetaCyc RXN-21912: an NDP-D-ribose + beta-D-Gal-(1->4)-alpha-D-GlcNAc-(1->4)-beta-D-Gal-(1->3)-alpha-D-GlcNAc-PP-undecaprenol => a nucleoside diphosphate + beta-D-Ribf-(1->4)-beta-D-Gal-(1->4)-alpha-D-GlcNAc-(1->4)-beta-D-Gal-(1->3)-alpha-D-GlcNAc-PP-Und + H+
